EC 1.14.14.145: abieta-7,13-dien-18-ol hydroxylase (BRENDA)
MetaCyc pathways: abietic acid biosynthesis
KEGG pathways: Biosynthesis of secondary metabolites; Diterpenoid biosynthesis

Ro, D.K.; Bohlmann, J. Diterpene resin acid biosynthesis in loblolly pine (Pinus taeda): Functional characterization of abietadiene/levopimaradiene synthase (PtTPS-LAS) cDNA and subcellular targeting of PtTPS-LAS and abietadienol/abietadienal oxidase (PtAO, CYP720B1) (2006), Phytochemistry, 67, 1572-1578.
Organisms: Pinus taeda
Protein: CYP720B1 (Q50EK6)
Cofactors: cytochrome P450
Localisation: endoplasmic reticulum
Cloning: expression of GFP-fusion protein in transiently transformed tobacco cells. The first 48 amino of PtAO are fused to the N-terminus of green fluorescent protein (GFP) and expressed in tobacco under control of Cauliflower Mosaic Virus 35S promoter
Names used: abietadienol/abietadienal oxidase; CYP720B1; PtAO

Ro, D.K.; Arimura, G.; Lau, S.Y.; Piers, E.; Bohlmann, J. Loblolly pine abietadienol/abietadienal oxidase PtAO (CYP720B1) is a multifunctional, multisubstrate cytochrome P450 monooxygenase (2005), Proc. Natl. Acad. Sci. USA, 102, 8060-8065.
Organisms: Picea sitchensis, Pinus taeda
Protein: CYP716B2 (Q50EK0), CYP716B1 (Q50EK1) (CYP716B2 (Q50EK0): CYPA2; loblolly pine; CYP716B1 (Q50EK1): CYPA1; loblolly pine) [Picea sitchensis]; CYP704C1 (Q50EK3), CYP750A1 (Q50EK4), CYP720B2 (Q50EK5), CYP720B1 (Q50EK6) (loblolly pine; CYP704C1 (Q50EK3): CYPD; loblolly pine; CYP750A1 (Q50EK4): CYPC; loblolly pine; CYP720B2 (Q50EK5): CYPB; loblolly pine; CYP720B1 (Q50EK6): CYPA; loblolly pine) [Pinus taeda]
Natural substrates and products: abieta-7,13-dien-18-ol + 2 [reduced NADPH-hemoprotein reductase] + 2 O2 -> abieta-7,13-dien-18-oate + 2 [oxidized NADPH-hemoprotein reductase] + 3 H2O [Pinus taeda]; abieta-7,13-dien-18-ol + [reduced NADPH-hemoprotein reductase] + O2 -> abieta-7,13-dien-18-al + [oxidized NADPH-hemoprotein reductase] + H2O (PtAO catalyzes an array of consecutive oxidation steps with several different diterpenol and diterpenal intermediates in loblolly pine diterpene resin acid biosynthesis) [Pinus taeda]; the enzyme is involved in formation of diterpene resin acids, DRAs, in pine, and plays an important role in constitutive and induced oleoresin defense [Pinus taeda, Picea sitchensis]; the enzyme is involved in formation of diterpene resin acids, DRAs, in pine, and plays an important role in constitutive and induced oleoresin defense, the enzyme catalyzes an array of consecutive oxidation steps with several different diterpenol and diterpenal intermediates in loblolly pine DRA biosynthesis [Pinus taeda]
Substrates and products: (13S)-pimara-7,15-dien-18-al + [reduced NADPH-hemoprotein reductase] + O2 -> (13S)-pimara-7,15-dien-18-oate + [oxidized NADPH-hemoprotein reductase] + H2O [Pinus taeda]; abieta-7,13-dien-18-al + [reduced NADPH-hemoprotein reductase] + O2 -> abieta-7,13-dien-18-oate + [oxidized NADPH-hemoprotein reductase] + H2O [Pinus taeda]; abieta-7,13-dien-18-ol + [reduced NADPH-hemoprotein reductase] + O2 -> abieta-7,13-dien-18-al + [oxidized NADPH-hemoprotein reductase] + H2O [Pinus taeda]; abietadienal + [reduced NADPH-hemoprotein reductase] + O2 -> abieta-7,13-dien-18-oate + [oxidized NADPH-hemoprotein reductase] + H2O (oxidation at C-18) [Pinus taeda]; abietadienol + [reduced NADPH-hemoprotein reductase] + O2 -> abietadienal + [oxidized NADPH-hemoprotein reductase] + H2O (oxidation at C-18) [Pinus taeda]; dehydroabietadienal + [reduced NADPH-hemoprotein reductase] + O2 -> dehydroabietadienoate + [oxidized NADPH-hemoprotein reductase] + H2O (oxidation at C-18) [Pinus taeda]; dehydroabietadienol + [reduced NADPH-hemoprotein reductase] + O2 -> dehydroabietadienal + [oxidized NADPH-hemoprotein reductase] + H2O [Pinus taeda]; dehydroabietadienol + [reduced NADPH-hemoprotein reductase] + O2 -> dehydroabietadienal + [oxidized NADPH-hemoprotein reductase] + H2O (oxidation at C-18) [Pinus taeda]; isopimara-7,15-dienal + [reduced NADPH-hemoprotein reductase] + O2 -> isopimara-7,15-dien-18-oate + [oxidized NADPH-hemoprotein reductase] + H2O (oxidation at C-18) [Pinus taeda]; isopimara-7,15-dienol + [reduced NADPH-hemoprotein reductase] + O2 -> isopimara-7,15-dienal + [oxidized NADPH-hemoprotein reductase] + H2O [Pinus taeda]; isopimara-7,15-dienol + [reduced NADPH-hemoprotein reductase] + O2 -> isopimara-7,15-dienal + [oxidized NADPH-hemoprotein reductase] + H2O (oxidation at C-18) [Pinus taeda]; levopimaradienol + [reduced NADPH-hemoprotein reductase] + O2 -> levopimaradienal + [oxidized NADPH-hemoprotein reductase] + H2O [Pinus taeda]; levopimaradienol + [reduced NADPH-hemoprotein reductase] + O2 -> levopimaradienal + [oxidized NADPH-hemoprotein reductase] + H2O (oxidation at C-18) [Pinus taeda]; the enzyme CYP720B1 is a multifunctional, multisubstrate cytochrome P450 monooxygenase [Pinus taeda]; the recombinant enzyme catalyzed the oxidation of multiple diterpene alcohol and aldehydes. It is not able to oxidize abietadiene. No activity with neoabietadienol or neoabietadienal [Pinus taeda]
Cofactors: cytochrome P450 [Pinus taeda]
Activators (+): the enzyme expression is induced upon simulated insect attack using methyl jasmonate treatment of loblolly pine [Pinus taeda]
KM: MichaelisMenten kinetics, recombinant enzyme [Pinus taeda]; 0.0005 mM for abietadienal (pH 7.6, 30°C) [Pinus taeda]; 0.0005 mM for abietadienal (pH 7.6, 30°C, recombinant enzyme) [Pinus taeda]; 0.0006 mM for dehydroabietadienal (pH 7.6, 30°C) [Pinus taeda]; 0.0006 mM for isopimaradienal (pH 7.6, 30°C) [Pinus taeda]; 0.0006 mM for dehydroabietadienal (pH 7.6, 30°C, recombinant enzyme) [Pinus taeda]; 0.0006 mM for isopimaradienal (pH 7.6, 30°C, recombinant enzyme) [Pinus taeda]; 0.0008 mM for abietadienol (pH 7.6, 30°C) [Pinus taeda]; 0.0008 mM for abietadienol (pH 7.6, 30°C, recombinant enzyme) [Pinus taeda]; 0.0015 mM for isopimara-7,15-dienol (pH 7.6, 30°C) [Pinus taeda]; 0.0015 mM for isopimaradienol (pH 7.6, 30°C, recombinant enzyme) [Pinus taeda]; 0.0019 mM for levopimaradienol (pH 7.6, 30°C) [Pinus taeda]; 0.0019 mM for levopimaradienol (pH 7.6, 30°C, recombinant enzyme) [Pinus taeda]; 0.0053 mM for dehydroabietadienol (pH 7.6, 30°C) [Pinus taeda]; 0.0053 mM for dehydroabietadienol (pH 7.6, 30°C, recombinant enzyme) [Pinus taeda]
Specific activity: substrate specificity, overview [Pinus taeda]
Localisation: microsome [Pinus taeda, Picea sitchensis]
Source tissue: CYP720B1 tissue profiling [Pinus taeda]; stem [Pinus taeda]
pH optimum: 7.5-7.6 [Pinus taeda]; 7.6 (assay at) [Pinus taeda]
pH range: 7-8 (about 80% of maximal activity at pH 7.0 and 8.0) [Pinus taeda]
Temperature optimum: 30 °C (assay at) [Pinus taeda]
Cloning: CYP720B1, functional cDNA screening and expression as FLAG-tagged protein in Saccharomyces cerevisiae, de novo diterpenoid formation in metabolically engineered yeast, overview [Pinus taeda]; CYP720B1, functional cDNA screening and expression as FLAG-tagged protein in Saccharomyces cerevisiae, DNA and amino acid sequence determination and analysis [Pinus taeda]; CYPA, functional cDNA screening and expression as FLAG-tagged protein in Saccharomyces cerevisiae, DNA and amino acid sequence determination and analysis [Pinus taeda]; CYPA1, functional cDNA screening and expression as FLAG-tagged protein in Saccharomyces cerevisiae, DNA and amino acid sequence determination and analysis [Picea sitchensis]; CYPA2, functional cDNA screening and expression as FLAG-tagged protein in Saccharomyces cerevisiae, DNA and amino acid sequence determination and analysis [Picea sitchensis]; CYPB, functional cDNA screening and expression as FLAG-tagged protein in Saccharomyces cerevisiae, DNA and amino acid sequence determination and analysis [Pinus taeda]; CYPC, functional cDNA screening and expression as FLAG-tagged protein in Saccharomyces cerevisiae, DNA and amino acid sequence determination and analysis [Pinus taeda]
Names used: abietadienol/abietadienal oxidase [Pinus taeda]; CYP720B1 [Pinus taeda]; CyPA [Pinus taeda]; CYPA1 [Picea sitchensis]; CYPA2 [Picea sitchensis]; CyPB [Pinus taeda]; CYPC [Pinus taeda]; CYPD [Pinus taeda]; PtAO [Pinus taeda]

Funk, C.; Croteau, R. Diterpenoid resin acid biosynthesis in conifers: characterization of two cytochrome P450-dependent monooxygenases and an aldehyde dehydrogenase involved in abietic acid biosynthesis (1994), Arch. Biochem. Biophys., 308, 258-266.
Organisms: Abies grandis, Pinus contorta
Protein: Lindl. [Abies grandis]; Douglas var. latifolia Engelman [Pinus contorta]
Natural substrates and products: abieta-7,13-dien-18-ol + [reduced NADPH-hemoprotein reductase] + O2 -> abieta-7,13-dien-18-al + [oxidized NADPH-hemoprotein reductase] + H2O (this enzyme catalyzes a step in the pathway of abietic acid biosynthesis) [Pinus contorta]; abieta-7,13-dien-18-ol + [reduced NADPH-hemoprotein reductase] + O2 -> abieta-7,13-dien-18-al + [oxidized NADPH-hemoprotein reductase] + H2O (this enzyme catalyzes a step in the pathway of abietic acid biosynthesis. Hydroxylation activity is maximally supported by NADPH, and NADH is less effective as reductant) [Abies grandis]
Cofactors: cytochrome P450 (cytochrome P-450-dependent monooxygenase) [Abies grandis]; FAD (omission of flavins results in measurable reduction in both hydroxylation activities) [Abies grandis]; FMN (omission of flavins results in measurable reduction in both hydroxylation activities) [Abies grandis]
Inhibitors (-): Ancymidol [Abies grandis]; clotrimazole [Abies grandis]; CO (blue light reversible inhibition) [Abies grandis]; cytochrome c [Abies grandis]; Metyrapone [Abies grandis]; miconazole [Abies grandis]
IC50: no inhibition detected by ancymidol at 0.2 mM [Abies grandis]; 0.0013 mM for clotrimazole (pH 7.5, 32°C) [Abies grandis]; 0.004 mM for cytochrome c (pH 7.5, 32°C) [Abies grandis]; 0.005 mM for Metyrapone (pH 7.5, 32°C) [Abies grandis]; 0.307 mM for miconazole (pH 7.5, 32°C) [Abies grandis]
KM: 0.003 mM for abietadienol (pH 7.5, 32°C) [Abies grandis]
Localisation: microsome [Abies grandis, Pinus contorta]
Source tissue: stem (cell-free stem extracts) [Abies grandis, Pinus contorta]
pH optimum: 7.5-7.6 [Abies grandis]; 7.6 (assay at) [Pinus contorta]
pH range: 7-8 (60-70% of maximal activity at pH 7.0 and 8.0) [Abies grandis]
Temperature optimum: 32 °C (assay at) [Abies grandis, Pinus contorta]
Names used: abieta-7,13-dien-18-ol hydroxylase [Abies grandis, Pinus contorta]

Funk, C.; Lewinsohn, E.; Vogel, B.; Steele, C.; Croteau, R. Regulation of oleoresinosis in grand fir (Abies grandis). Coordinate induction of monoterpene and diterpene cyclases and two cytochrome P450-dependent diterpenoid hydroxylases by stem wounding (1994), Plant Physiol., 106, 999-1005.
Organisms: Abies grandis
Protein: Lindl.
Natural substrates and products: abieta-7,13-dien-18-ol + [reduced NADPH-hemoprotein reductase] + O2 -> abieta-7,13-dien-18-al + [oxidized NADPH-hemoprotein reductase] + H2O (activity is induced by wounding of the plant tissue reaching a maximum at 10 days after wounding with about a 60fold increase for the abietadienol hydroxylase)
Substrates and products: abieta-7,13-dien-18-ol + [reduced NADPH-hemoprotein reductase] + O2 -> abieta-7,13-dien-18-al + [oxidized NADPH-hemoprotein reductase] + H2O
Source tissue: stem (activity is induced by wounding of the plant tissue)